Ortholog: photosystem II P680 reaction center D2 protein
KEGG ortholog K02706
Symbol: psbD
EC: 1.10.3.9

[Reactions catalysed]
2 H2O + 2 Plastoquinone + 4 hn <=> Oxygen + 2 Plastoquinol (R09503)

[Pathways]
Photosynthesis (map00195)
Metabolic pathways (map01100)

[Modules]
Photosystem II (M00161)

[Functional classification]
KEGG Orthology (KO) > Brite Hierarchies > Protein families: metabolism > Photosynthesis proteins
Enzymes > 1. Oxidoreductases > 1.10  Acting on diphenols and related substances as donors > 1.10.3  With oxygen as acceptor > 1.10.3.9  photosystem II
Photosynthesis proteins > Photosystem and electron transport system > Photosystem II (P680 chlorophyll a) [OT] > Main subunits

[Genes in model organisms]
Arabidopsis thaliana (thale cress): psbD
Oryza sativa japonica (Japanese rice): psbD
Synechocystis sp. PCC 6803: psbD, psbD2
